Enzyme: rio2
Species: Archaeoglobus fulgidus
Database: iPTMnet
Note: the organism is that of the substrates

Substrates (phosphorylation sites) (1):
- rio2: S128 (UniProt); PMID 15943813
